unm_swuv33b (ZFIN:ZDB-GENE-150729-32)
Organism: Danio rerio
Type: Gene Ontology causal activity model

Annotated activities:
- ZDB-GENE-150729-32 acts causally upstream of or within digestive tract development [PMID 25824031]
- ZDB-GENE-150729-32 acts causally upstream of or within liver development [PMID 25824031]